cdk9 (ZFIN:ZDB-GENE-030131-321)
GO-CAM causal activity model. Organism: Danio rerio.

Annotated activities:
- cdk9 acts causally upstream of or within regulation of cardiac muscle cell proliferation [mutant phenotype: PMID 26542022]
- cdk9 acts causally upstream of or within cardiac muscle tissue regeneration [genetic interaction: PMID 26542022]
- cdk9 acts causally upstream of or within inflammatory response to wounding [mutant phenotype: PMID 27833165]
- cdk9 acts causally upstream of or within protein-containing complex assembly [physical interaction: PMID 31183407]